MNXR100603: Heptosyltransferase I (LPS core synthesis) (glucosediaminyl)

Reaction: ADP-L-glycero-beta-D-manno-heptose (MNXM1108522) + KDO(2)-lipid (A) (glucosediaminyl) (MNXM148291) = Heptosyl-kdo2-lipidA (glucosediaminyl) (MNXM148276) + ADP (MNXM40333)
Not balanced or not checked.

The same reaction in each source database:
- BiGG HEPT1N (Heptosyltransferase I (LPS core synthesis) (glucosediaminyl)): ADP C10H12N5O10P2 + H+ + Heptosyl-kdo2-lipidA (glucosediaminyl) = ADP-L-glycero-D-manno-heptose + KDO(2)-lipid (A) (glucosediaminyl)
